Organism: Homo sapiens

Regulation collected from pathway and interaction resources:
1. AR (Androgen receptor) regulates transcription of [this gene product] [HTRIdb; PMID 20610535]
2. SP1 (Transcription factor Sp1) induces transcription of [this gene product] [ENCODE-distal, ExTRI, GEREDB, NTNU.Curated; PMID 15854045]
3. SP3 (Transcription factor Sp3) induces transcription of [this gene product] [ExTRI, GEREDB, NTNU.Curated; PMID 15854045]

Intercellular roles and location: ecm, intracellular

Target: PADI2
Identifier: Q9Y2J8
Protein name: Protein-arginine deiminase type-2